WWP2 (WW domain containing E3 ubiquitin protein ligase 2)
Homo sapiens, PhosphoSitePlus regulatory sites

Protein type: EC 6.3.2.-; EC 6.3.2.19; Ligase; UBIQUITIN LIGASE; Ubiquitin conjugating system; Ubiquitin ligase
UniProt: O00308

Modified sites with a known effect (3):
- Y369 phosphorylation: TAEYVRNyEQWQSQR | function: enzymatic activity, induced | process: autophagy, induced | PMID 35331737
- Y392 phosphorylation: HFSQRFLyQSSSAST | function: enzymatic activity, induced | PMID 35331737
- K473 sumoylation: NTRTTTFkDPRPGFE | domain WW | function: molecular association, regulation | protein binding: PTEN (induced) | PMID 27852060
